BMH2 (SGD:S000002506)
Organism: Saccharomyces cerevisiae S288C
Type: Gene Ontology causal activity model

Annotated activities:
- BMH2 has DNA replication origin binding [PMID 12167636]
- BMH2 acts in Ras protein signal transduction [PMID 9215628]
- BMH2 acts in DNA replication initiation [PMID 19934224]
- BMH2 acts in negative regulation of protein ubiquitination (part of mitotic cell cycle) [PMID 17030612]
- BMH2 acts in chitin biosynthetic process [PMID 17559233]
- BMH2 acts in pseudohyphal growth [PMID 9215628]
- BMH2 acts in negative regulation of apoptotic process [PMID 22785534]
- BMH2 acts in ascospore formation [PMID 9215628]
- BMH2 acts in signal transduction involved in filamentous growth [PMID 9215628]
- BMH2 acts in pre-replicative complex assembly involved in nuclear cell cycle DNA replication [PMID 19934224]
- BMH2 acts in DNA damage checkpoint signaling [PMID 14704161]
- BMH2 has phosphoserine residue binding [PMID 9822578]
Other statements:
- BMH2 (located in cytoplasm) [PMID 25409301]
- BMH2 (located in nucleus) [PMID 25409301]
- BMH2 (located in plasma membrane) [PMID 16622836]